MNXR118851: reaction in the MetaNetX namespace

Reaction: 3-dehydro-2,22,25-deoxyecdysone + a reduced flavin + O2 = 3-dehydro-2,22-dideoxyecdysone + an oxidized flavin + H2O
Not balanced or not checked.
Compounds:
- 3-dehydro-2,22,25-deoxyecdysone (MNXM5425; chebi:80541), C27H42O3, charge 0, SMILES CC(C)CCC[C@@H](C)[C@H]1CC[C@@]2(O)C3=CC(=O)[C@@H]4CC(=O)CC[C@]4(C)[C@H]3CC[C@]12C
- a reduced flavin (MNXM728238; chebi:62787), C12H11N4O2*, charge 0, SMILES [*]N1C2=CC(C)=C(C)C=C2NC2=C1NC(=O)NC2=O
- O2 (MNXM735438; chebi:15379), O2, charge 0, SMILES O=O
- 3-dehydro-2,22-dideoxyecdysone (MNXM6664; chebi:80533), C27H42O4, charge 0, SMILES C[C@H](CCCC(C)(C)O)[C@H]1CC[C@@]2(O)C3=CC(=O)[C@@H]4CC(=O)CC[C@]4(C)[C@H]3CC[C@]12C
- an oxidized flavin (MNXM729100; chebi:60531), C12H8N4O2*, charge -1, SMILES [*]N1C2=CC(C)=C(C)C=C2N=C2C(=O)[N-]C(=O)N=C21
- H2O (WATER; mnx:WATER), H2O, charge 0, SMILES [H]O[H]
EC numbers: 1.14.14

The same reaction in each source database:
- MetaCyc RXN-14680: 3-dehydro-2,22,25-deoxyecdysone + a [reduced flavoprotein] + dioxygen => 3-dehydro-2,22-dideoxyecdysone + an [oxidized flavoprotein] + H2O
